Drug group: Ofloxacin
KEGG drug group DG00616

Class
- Antibacterial
- DG01550  Quinolone
- DG01549  Fluoroquinolone
- Metabolizing enzyme substrate
- DG01633  CYP3A/CYP3A4 substrate
- DG02913  CYP3A4 substrate

Members
- D00453  Ofloxacin (JP19/USP/INN)  <JP/US>
- D08291  Ofloxacin hydrochloride

Comment
- ATC code: J01MA01 S01AE01 S02AA16
